Emerging role of different DNA methyltransferases in the pathogenesis of cancer
Emerging role of different DNA methyltransferases in the pathogenesis of cancer. Pengcheng Liu, et al. Front Pharmacol. 2022;13:958146. PMC9453300, F3

DNMTs may be involved in PTEN/PI3K/AKT. The PTEN/PI3K/AKT signaling pathway is involved in the regulation of apoptosis. Interestingly, the high expression of DNMTs leads to a decrease in PTEN expression. Therefore, DNMTs may further inhibit apoptosis through this pathway.

Automatic matches of the figure's words to Homo sapiens gene names (unchecked): PI3, BAD, PTEN, MDM2
